Organism: Mus musculus
Source: miRTarBase
Content: experimentally tested microRNA to target interactions; genes are those of the organism named

Weak evidence from HITS-CLIP, PMID 19536157 (1):
- Zfp839 (zinc finger protein 839)

Weak evidence from HITS-CLIP, PMID 21258322 (7):
- Gas2l3 (growth arrest-specific 2 like 3)
- Ggps1 (geranylgeranyl diphosphate synthase 1)
- H2-T24 (histocompatibility 2, T region locus 24)
- Ikbkg (inhibitor of kappaB kinase gamma)
- Ncoa7 (nuclear receptor coactivator 7)
- Ppp1r16b (protein phosphatase 1, regulatory subunit 16B)
- Sfxn4 (sideroflexin 4)

Weak evidence from HITS-CLIP, PMID 23597149 (1):
- Arpc4 (actin related protein 2/3 complex, subunit 4)

Weak evidence from HITS-CLIP, PMID 25083871 (1):
Zfp113

microRNA: mmu-miR-3077-3p
